Reaction: PMF [side 1] + 5,8,11,14,17-Eicosapentenoic Acid [side 2] = PMF [side 2] + 5,8,11,14,17-Eicosapentenoic Acid [side 1]
Mass and charge balanced. Transport between compartments.
Compounds:
- PMF (MNXM01; mnx:PMF), H, charge 1, SMILES [H+]
- 5,8,11,14,17-Eicosapentenoic Acid (MNXM744455; biggM:5eipenc), C20H29O2, charge -1, SMILES CCCC/C=C/C/C=C/C/C=C/C/C=C/C/C=C/CC(=O)[O-]

The same reaction in each source database:
- BiGG: H+ [mitochondrion] + 5,8,11,14,17-Eicosapentenoic Acid [cytosol] = H+ [cytosol] + 5,8,11,14,17-Eicosapentenoic Acid [mitochondrion]
- VMH: h [cytosol] + 5,8,11,14,17-Eicosapentenoic Acid [mitochondrion] => h [mitochondrion] + 5,8,11,14,17-Eicosapentenoic Acid [cytosol]

Names: Transport of 5, 8, 11, 14, 17-Eicosapentenoic Acid, Mitochondrial

Source identifiers: BiGG 5EIPENCtm, VMH 5EIPENCtm
MetaNetX MNXR154057
